Transferred to 1.14.13.241
EC 1.14.12.5
Class: Oxidoreductases > Acting on paired donors, with incorporation or reduction of molecular oxygen > With NADH or NADPH as one donor, and incorporation of two atoms of oxygen into the other donor

## Comment
Transferred entry: 5-pyridoxate dioxygenase. Now EC 1.14.13.241, 5-pyridoxate monooxygenase

## History
EC 1.14.12.5 created 1972, deleted 2018
